Curated chemical-gene interactions, Comparative Toxicogenomics Database
Organism: Xenopus laevis

Interactions in context:
- the compound inhibits the reaction [[6-fluorotestosterone co-treated with Norgestrel] binds to and results in increased activity of AR.L protein] (PMID 33049310)
- the compound binds to and results in increased activity of ESR1.L protein (PMID 33049310)
- the compound binds to and results in increased activity of ESR2.L protein (PMID 33049310)

Compound: alpha-isomethylionone (MeSH C494862)
